A KEGG ortholog group

[Reactions catalysed]
  Ubiquinone + NADH + H+ + 4 H+ <=> Ubiquinol + NAD+ + 4 H+ (R11945)
  Ubiquinol + Acceptor <=> Ubiquinone + Reduced acceptor (R02166)

[Pathways]
  Oxidative phosphorylation (map00190)
  Metabolic pathways (map01100)

[Modules]
  NADH:quinone oxidoreductase, prokaryotes (M00144)

[Functional classification]
  Enzymes > 7. Translocases > 7.1  Catalysing the translocation of protons > 7.1.1  Linked to oxidoreductase reactions > 7.1.1.2  NADH:ubiquinone reductase (H+-translocating)

This ortholog is NADH-quinone oxidoreductase subunit C.
KEGG ortholog K00332
Symbol: nuoC
EC: 7.1.1.2

[Genes in model organisms]
  Mycobacterium tuberculosis H37Rv: nuoC

[Cross-references]
  COG: COG0852
  GO: 0008137
  TC: 3.D.1

[References]
  Bongaerts J et al. Transcriptional regulation of the proton translocating NADH dehydrogenase genes (nuoA-N) of Escherichia coli by electron acceptors, electron donors and gene regulators. Mol Microbiol 16:521-34 (1995) PMID:7565112
